EC 2.7.3.3: arginine kinase (BRENDA) (part 6 of 11)
Reaction: ATP + L-arginine = ADP + Nomega-phospho-L-arginine

kcat/KM:
- 1.57 mM-1 s-1 for Nomega-phospho-L-arginine (pH 7.5, 30°C, arginine kinase TcAK1); Tribolium castaneum [Zhang 2020]
- 104.36 mM-1 s-1 for Nomega-phospho-L-arginine (pH 7.5, 30°C, arginine kinase TcAK2); Tribolium castaneum [Zhang 2020]
- 112.9 mM-1 s-1 for L-arginine (pH 7.5, 30°C, arginine kinase TcAK1); Tribolium castaneum [Zhang 2020]
- 12.5 mM-1 s-1 for L-Arg (wild type enzyme isoform AK2, in 100 mM Tris/HCl (pH 8.0), at 25°C); Sabellastarte spectabilis [Uda 2010]
- 142.5 mM-1 s-1 for ATP (pH 8.0, 25°C, recombinant His6-tagged isozyme AK1); Tetrahymena pyriformis [Michibata 2014]
- 15.4 mM-1 s-1 for L-Arg (isoform AK2 mutant Y89Q, in 100 mM Tris/HCl (pH 8.0), at 25°C); Sabellastarte spectabilis [Uda 2010]
- 181.1 mM-1 s-1 for L-arginine (pH 8.0, 25°C, recombinant His6-tagged isozyme AK2); Tetrahymena pyriformis [Michibata 2014]
- 195 mM-1 s-1 for L-Arg (isoform AK2 mutant L64I, in 100 mM Tris/HCl (pH 8.0), at 25°C); Sabellastarte spectabilis [Uda 2010]
- 215 mM-1 s-1 for L-Arg (mutant enzyme S106G, in 4.76 mM Tris-HCl (pH 8.0), at 25°C); Ascaris suum [Nagataki 2012]
- 241 mM-1 s-1 for L-Arg (mutant enzyme A105S/S106G, in 4.76 mM Tris-HCl (pH 8.0), at 25°C); Ascaris suum [Nagataki 2012]
- 27.5 mM-1 s-1 for D-Arg (isoform AK2 mutant G54A, in 100 mM Tris/HCl (pH 8.0), at 25°C); Sabellastarte spectabilis [Uda 2010]
- 282.7 mM-1 s-1 for L-arginine (pH 8.0, 20°C); Euphausia superba [Si 2014]
- 29 mM-1 s-1 for D-Arg (isoform AK2 mutant L64I, in 100 mM Tris/HCl (pH 8.0), at 25°C); Sabellastarte spectabilis [Uda 2010]
- 3.5 mM-1 s-1 for L-arginine (pH 7.5, 30°C, arginine kinase TcAK2); Tribolium castaneum [Zhang 2020]
- 3.76 mM-1 s-1 for L-arginine (pH 7.5, 30°C); Frankliniella occidentalis [Dong 2019]
- 31 mM-1 s-1 for L-arginine (pH 8.0, 25°C, recombinant enzyme); Caenorhabditis elegans [Fraga 2015]
- 316 mM-1 s-1 for L-Arg (mutant enzyme A105S, in 4.76 mM Tris-HCl (pH 8.0), at 25°C); Ascaris suum [Nagataki 2012]
- 352 mM-1 s-1 for L-Arg (recombinant wild type enzyme, in 4.76 mM Tris-HCl (pH 8.0), at 25°C); Ascaris suum [Nagataki 2012]
- 39.5 mM-1 s-1 for L-Arg (isoform AK2 mutant G54S, in 100 mM Tris/HCl (pH 8.0), at 25°C); Sabellastarte spectabilis [Uda 2010]
- 4.52 mM-1 s-1 for D-Arg (wild type enzyme, in 100 mM Tris/HCl (pH 8.0), at 25°C); Sabellastarte spectabilis [Uda 2010]
- 400 mM-1 s-1 for L-arginine (pH 8.0, 25°C, recombinant His6-tagged isozyme AK1); Tetrahymena pyriformis [Michibata 2014]
- 44.1 mM-1 s-1 for L-arginine (pH 8.6, 30°C); Polybetes pythagoricus [Laino 2017]
- 44.7 mM-1 s-1 for L-Arg (isoform AK2 mutant G54A, in 100 mM Tris/HCl (pH 8.0), at 25°C); Sabellastarte spectabilis [Uda 2010]
- 440 mM-1 s-1 for L-arginine (pH 8.0, 25°C, recombinant enzyme); Caenorhabditis elegans [Fraga 2015]
- 45 mM-1 s-1 for L-arginine (pH 8.0, 25°C, recombinant enzyme); Caenorhabditis elegans [Fraga 2015]
- 86.9 mM-1 s-1 for ATP (pH 8.0, 25°C, recombinant His6-tagged isozyme AK2); Tetrahymena pyriformis [Michibata 2014]
- 9.29 mM-1 s-1 for D-Arg (isoform AK2 mutant G54S, in 100 mM Tris/HCl (pH 8.0), at 25°C); Sabellastarte spectabilis [Uda 2010]
- 9.52 mM-1 s-1 for D-Arg (isoform AK2 mutant L64V, in 100 mM Tris/HCl (pH 8.0), at 25°C); Sabellastarte spectabilis [Uda 2010]
- 9.54 mM-1 s-1 for D-Arg (isoform AK2 mutant Y89Q, in 100 mM Tris/HCl (pH 8.0), at 25°C); Sabellastarte spectabilis [Uda 2010]
- 9.65 mM-1 s-1 for L-Arg (isoform AK2 mutant L64V, in 100 mM Tris/HCl (pH 8.0), at 25°C); Sabellastarte spectabilis [Uda 2010]
- 900 mM-1 s-1 for L-arginine (pH 8.0, 25°C, recombinant enzyme); Caenorhabditis elegans [Fraga 2015]

Specific activity:
- 0.00227 µmol/min/mg (formation of arginine phosphate, enzyme from crude extract); Steinernema carpocapsae [Platzer 1999]
- 0.00312 µmol/min/mg (formation of ATP, enzyme from crude extract); Steinernema carpocapsae [Platzer 1999]
- 0.245 µmol/min/mg (homogenous muscle enzyme); Limulus polyphemus [Strong 1996]
- 0.2539 µmol/min/mg (cell extract); Trypanosoma cruzi [Pereira 2002]
- 0.288 µmol/min/mg (cell extract); Trypanosoma brucei [Pereira 2002]
- 154 µmol/min/mg; Drosophila melanogaster [Wallimann 1973]
- 1780 µmol/min/mg (pH 8.0, 20°C, purified native enzyme from muscles); Euphausia superba [Si 2014]
- 212 µmol/min/mg; Homarus americanus [Blethen 1967]
- 220 µmol/min/mg (supernatant); Locusta migratoria manilensis [Wu 2007a]
- 234 µmol/min/mg; Portunus trituberculatus [Livera 1989]
- 240 µmol/min/mg; Limulus polyphemus [Zhou 1997]
- 248 µmol/min/mg; Manduca sexta [Rosenthal 1977]
- 268.6 µmol/min/mg (recombinant wild type enzyme, pH and temperature not specified in the publication); Limulus polyphemus [Wang 2013a]
- 318 µmol/min/mg; Penaeus japonicus [Livera 1989]
- 360 µmol/min/mg; Paracentrotus lividus [Ratto 1988]
- 390.5 µmol/min/mg (after purification); Locusta migratoria manilensis [Wu 2007a]
- 40.3 µmol/min/mg; Toxocara canis [Wickramasinghe 2007]
- 46.3 µmol/min/mg; Penaeus aztecus [France 1997]
- 53.78 µmol/min/mg (mutant enzyme R330K, pH and temperature not specified in the publication); Limulus polyphemus [Wang 2013a]
- 8.78 µmol/min/mg (at pH 8.6 and 30°C); Penaeus vannamei [Garcia-Orozco 2007]

Function:
- enzyme structure homology modeling and docking simulations, overview; Euphausia superba [Fang 2014]
- enzyme structure homology modelling, overview; Locusta migratoria manilensis [Wu 2014]
- isozyme AK1 has two insertions of respectively 22 and 26 amino acids at the N- and C-terminus; Trypanosoma brucei [Ooi 2015]
- residue C271 is involved in the enzyme activity and constraining the orientation of the substrate arginine. Residue T273 interacts with C271 and plays a vital role in the enzyme activity, substrate synergism, and structural stability; Locusta migratoria manilensis [Wu 2014]
- the active region of enzyme AK is more flexible than the overall enzyme molecule; Euphausia superba [Si 2014]
- the arginine guanidinium group makes ionic contacts with Glu225, Cys271 and a network of ordered water molecules. On the zwitterionic side of the amino acid, the backbone amide nitrogens of Gly64 and Val65 coordinate the arginine carboxylate. Glu314, one of proposed acid-base catalytic residues, does not interact with arginine in the binary complex. Residue Glu324 is located in the flexible loop 310-320 that covers the active site and only stabilizes in the ternary transition state analogue complex, LvAK-TSAC; Penaeus vannamei [Lopez-Zavala 2013]
- the five residues S63, Y68, E225, C271, and E314 that interact with the arginine substrate are conserved, as well as the five Arg residues R124, R126, R229, R280 and R309 that interact with substrate ATP. Residues D62 and R193 are suggested to play a key role in stabilizing the substrate-bound structures of AK by forming an ion pair. Tyr89 is also a key residue in typical invertebrate AKs and is strictly conserved. This residue is not directly involved in substrate binding but it is located close to the site that bindswith the substrate arginine, it significantly and specifically affects guanidino substrate; Tetrahymena pyriformis [Michibata 2014]
- evolution (arginine kinase genes in trypanosomatids, phylogenetic analysis, overview); Trypanosoma brucei [Ooi 2015]
- evolution (phosphoarginine and arginine kinase are the most commonly found phosphagen and phosphagen kinase in invertebrates, such as arthropods, marine invertebrates, Haemonchus contortus larvae, the entomopathogenic nematode Steinernema carpocapsae, and the protozoan parasite Trypanosoma cruzi); Teladorsagia circumcincta, Haemonchus contortus [Umair 2013]
- evolution (phylogenetic analysis of amino acid sequences of phosphagen kinases indicate that the Myzostoma AK gene lineage differs from that of the polychaete Sabellastarte spectabilis AK, which is a dimer of creatine kinase (CK) origin. It is likely that the Myzostoma AK gene lineage was lost at an early stage of annelid evolution and that Sabellastarte AK evolved secondarily from the CK gene. Analysis of evolution of phosphagen kinases of annelids with marked diversity, overview); Myzostoma cirriferum [Yano 2016]
- evolution (the enzyme belongs to the family of phosphagen kinases, molecular genetic and phylogenetic analysis, overview. The gene family has undergone extensive intron loss and gain within the suborder Rhabditina.); Caenorhabditis elegans [Fraga 2015]
- evolution (the enzyme is widely distributed in invertebrate animals. The enzyme is also found in unicellular organisms, protists and bacteria, but its occurrence is intermittent among species. Detailed phylogenetic analysis, overview); Sulfurovum lithotrophicum [Suzuki 2013]
- evolution (the enzyme is widely distributed in various invertebrates and many lower chordates but absent in vertebrates); Amphibalanus amphitrite [Zhang 2016]
- evolution (two distinct arginine kinase gene lineages are present in cnidarians. Phylogenetic analysis suggestes that the Corallium rubrum arginine kinase sequence has a distinct origin from that of other known cnidarian arginine kinases with unusual two-domain structure); Corallium japonicum, Corallium rubrum [Matsuo 2017]
- evolution (two putative AK genes in the genome of Tetrahymena thermophila: one is a typical AK with a 40-kDa subunit (AK1) and the other is an unusual two-domain AK2 having an 80-kDa contiguous dimer, which appears to be the result of gene duplication and subsequent fusion); Tetrahymena pyriformis [Michibata 2014]
- malfunction (RNAi knockdown of all three arginine kinase isozymes induces a growth defect that is more prominent when the cells are exposed to oxidative stress. Loss of flagellar isozyme AK1 reduces swim velocity without visible alteration of flagellar morphology. The absence of isozyme AK1 results in reduced infectivity by procyclic trypanosomes for tsetse flies); Trypanosoma brucei [Ooi 2015]
- malfunction (elimination of the total cellular arginine kinase activity by RNA interference significantly decreases growth of procyclic form Trypanosoma brucei by 90% under standard culture conditions and is lethal for this life cycle stage in the presence of hydrogen peroxide); Trypanosoma brucei brucei [Voncken 2013]
- malfunction (larval settlement rate decreases and larval movement is inhibited in response to treatments with high concentrations of enzyme inhibitors rutin and quercetin); Amphibalanus amphitrite [Zhang 2016]
- metabolism (arginine kinase mainly participates in energy metabolism in invertebrates. Arginine kinase is functionally analogous to creatine kinase, EC 2.7.3.2, in vertebrates); Amphibalanus amphitrite [Zhang 2016]
- metabolism (the opposite hormonal regulation of arginine kinase TcAK1 and arginine kinase TcAK2 is mediated by transcription factor Broad-Complex); Tribolium castaneum [Zhang 2020]
- physiological function (arginine kinase MnAK2 may play a crucial role in the response to salinity stress in Macrobrachium nipponense. Arginine kinase plays imperative roles in innate immune feedback and stress resistance in invertebrates); Macrobrachium nipponense [Huang 2020]
- physiological function (arginine kinase TcAK1 and arginine kinase TcAK2 play similar roles in adult fertility and stress response); Tribolium castaneum [Zhang 2020]
- physiological function (arginine kinase is a key enzyme for cellular energy metabolism, catalyzing the reversible phosphoyl transfer from phosphoarginine to ADP in invertebrates); Locusta migratoria manilensis [Wu 2014]
- physiological function (arginine kinase is a key enzyme for energetic balance in invertebrates and plays an important role in invertebrate physiology by buffering the ATP pool accordingly to cellular energy requirements); Penaeus vannamei [Lopez-Zavala 2013]
- physiological function (arginine kinase is involved in the antiviral process of Bombyx mori larvae against nucleopolyhedrovirus infection); Bombyx mori [Kang 2011]
- physiological function (arginine kinase may play an important role in the coupling of energy production and utilization and the immune response in shrimps); Penaeus vannamei [Yao 2009]
- physiological function (arginine kinase plays a fundamental role in energy homeostasis. The enzyme interacts with the transmembrane protein 2MIT and is involved in Drosophila melanogaster short-term memory); Drosophila melanogaster [Bozzato 2020]
- physiological function (arginine kinase plays a key role in ATP buffering systems of tissues and nerves that display high and variable rates of ATP turnover); Sulfurovum lithotrophicum [Suzuki 2013]
- physiological function (isozyme AK1 confers a competitive advantage in infections of tsetse flies in midgut by the parasite, overview); Trypanosoma brucei [Ooi 2015]
- physiological function (isozyme AK1 plays a role in the phosphoarginine shuttle, which enables a continuous energy flow to dynein for ciliary movement in Tetrahymena pyriformis); Tetrahymena pyriformis [Michibata 2014]
- physiological function (the enzyme is an enzyme crucial for energy metabolism, keeping the pool of phosphagens in invertebrates, and also an allergen for humans); Polybetes pythagoricus [Laino 2017]
- physiological function (the enzyme is involved in the larval settlement through mediating energy supply in muscle tissues. The enzyme mainly provides energy for muscle movements and is essential for motility in arthropods); Amphibalanus amphitrite [Zhang 2016]
- physiological function (the enzyme plays an important role in the coupling of energy production and utilization and the immune response in shrimps); Macrobrachium rosenbergii [Arockiaraj 2011]
- physiological function (the phosphoarginine energy-buffering system of Trypanosoma brucei involves multiple arginine kinase isoforms with different subcellular locations. Increased arginine kinase activity improves growth of procyclic form Trypanosoma brucei during oxidative challenges with hydrogen peroxide); Trypanosoma brucei brucei [Voncken 2013]
- physiological function (the putative arginine kinase from Myxococcus xanthus is required for fruiting body formation and cell differentiation); Myxococcus xanthus [Bragg 2012]
- physiological function the enzyme is involved in temporal and spatial ATP buffering systems. It plays an important role in physiological function and metabolic regulations, in particular tissues with high and fluctuating energy demands. Possible involvement of arginine kinases (PyAKs) in energetic homeostasis during environmental changes; Mizuhopecten yessoensis [Yang 2020]

Expression:
- down-regulated (TcAK1 expression is negatively regulated by 20-hydroxyecdysone); Tribolium castaneum [Zhang 2020]
- down-regulated (TcAK1 mRNA levels are significantly decreased by 1.42- and 2.31-fold in 1-day-old prepupa and 3-day-old prepupa, respectively); Tribolium castaneum [Zhang 2020]
- down-regulated (TcAK2 expression is negatively regulated by juvenile hormone); Tribolium castaneum [Zhang 2020]
- down-regulated (in response to SB203580 treatments, the expression level of enzyme is decreased in cyprids, as well as in response to treatment with two NOS inhibitors, S-methylisothiourea sulfate and aminoguanidine hemisulfate, or guanylyl cyclase inhibitor 1H-[1,2,4]oxadiazolo[4,3-a]quinoxalin-1-one); Amphibalanus amphitrite [Zhang 2016]
- down-regulated (mRNA expression of FoAK is developmentally regulated. The mRNA level is the highest in the 2-day-old second instar larvae, and the 1-day-old prepupae exhibit the lowest mRNA level); Frankliniella occidentalis [Dong 2019]
- the expression of PyAK2, PyAK3 and PyAK4 is significantly upregulated in response to pH stress, especially in an extremely acidifying condition (pH 6.5) (up-regulated); Mizuhopecten yessoensis [Yang 2020]
- up-regulated (TcAK1 expression is positively regulated by juvenile hormone); Tribolium castaneum [Zhang 2020]
- up-regulated (TcAK2 expression is positively regulated by 20-hydroxyecdysone); Tribolium castaneum [Zhang 2020]
- up-regulated (expression of MnAK2 gradually increases as salinity increases); Macrobrachium nipponense [Huang 2020]
- up-regulated (mRNA expression of FoAK is developmentally regulated. The mRNA level is the highest in the 2-day-old second instar larvae, and the 1-day-old prepupae exhibit the lowest mRNA level); Frankliniella occidentalis [Dong 2019]
- up-regulated (sodium nitroprusside treatment gradually increases the expression of the enzyme); Amphibalanus amphitrite [Zhang 2016]
- up-regulated (the enzyme activity gradually increases during embryonic development); Ascaris lumbricoides, Toxocara canis, Toxocara vitulorum [Kulathunga 2012]
- up-regulated (the expression level of the enzyme increases more than 10fold 24 h post inoculation of nucleopolyhedrovirus in Bombyx mori strains NB and BC8); Bombyx mori [Kang 2011]
- up-regulated (the highest accumulation of mRNA encoding TcAK2 occurrs in 1-day-old males, with lower accumulations in the other stages. TcAK2 mRNA levels are sharply increased by 99fold and 593fold in 1-day-old prepupa and 3-day-old prepupa, respectively); Tribolium castaneum [Zhang 2020]
- up-regulated (the levels of AK-1 mRNA transcripts sharply increase until 12 h post-injection with IHHNV); Macrobrachium rosenbergii [Arockiaraj 2011]
- up-regulated (the relative accumulation of mRNA encoding TcAK1 is the highest in 5-day-old larvae and lowest in 3-day-old eggs); Tribolium castaneum [Zhang 2020]

Localisation:
- cytoplasm; Tetrahymena pyriformis [Michibata 2014]
- cytoplasm (TcAK1 is detected in cytoplasm including mitochondria); Tribolium castaneum [Zhang 2020]
- cytoplasm (TcAK2 is detected in cytoplasm excluding mitochondria); Tribolium castaneum [Zhang 2020]
- cytoplasm (main localization); Bombyx mori [Kang 2011]
- cytosol (isozyme TbAK3 is exclusively found in the cytosol. Isozyme TbAK3 lacks any apparent targeting sequences and is accordingly located in the cytosol of the parasite); Trypanosoma brucei brucei [Voncken 2013]
- cytosol (presence of a signal targeting peptide presumably targeting this protein to cytosol or endoplasmic reticulum); Toxocara canis [Wickramasinghe 2007]
- endoplasmic reticulum (presence of a signal targeting peptide presumably targeting this protein to cytosol or endoplasmic reticulum); Toxocara canis [Wickramasinghe 2007]
- flagellum (isozyme AK1, the 22 N-terminal amino acids are responsible for flagellum targeting. The flagellar targeting sequence of AK1 shares close similarity with that of calflagins. The flagellar localisation of AK1 persists throughout the Trypanosoma brucei life cycle, overview); Trypanosoma brucei [Ooi 2015]
- flagellum (isozyme TbAK1 is exclusively found in the flagellum. The flagellar location of TbAK1 is dependent on a 22 amino acid long N-terminal sequence, which is sufficient for targeting a GFP-fusion protein to the trypanosome flagellum); Trypanosoma brucei brucei [Voncken 2013]
- glycosome (isozyme TbAK2 is exclusively found in the glycosome. The glycosomal location of TbAK2 is in agreement with the presence of a conserved peroxisomal targeting signal, the C-terminal tripeptide SNL); Trypanosoma brucei brucei [Voncken 2013]
- membrane (the amino acid sequence of Tetrahymena pyriformis isozyme AK1, but not isozyme AK2, has a distinct myristoylation signal sequence at the N-terminus, suggesting that 40-kDa AK1 targets the membrane); Tetrahymena pyriformis [Michibata 2014]
- mitochondrion (TcAK1 is detected in cytoplasm including mitochondria); Tribolium castaneum [Zhang 2020]
- mitochondrion (no microcompartmentation); Manduca sexta [Chamberlin 1997]
- soluble; Trypanosoma brucei, Lucilia cuprina [Pereira 2002, Ilg 2012]

Source tissue:
- each TbAK isoform is differentially expressed in bloodstream and procyclic forms of Trypanosoma brucei, while the total cellular arginine kinase activity is 3fold higher in bloodstream form trypanosomes; Trypanosoma brucei brucei [Voncken 2013]
- isozyme AK1 is mainly localized in the ciliary fraction, AK1 is attached to the ciliary membrane through the myristoylation group; Tetrahymena pyriformis [Michibata 2014]
- no activity in sperm; Paracentrotus lividus [Ratto 1988]
- not detected in hemocytes; Bombyx mori [Kang 2011]
- not detected in the cuticle; Ascaris lumbricoides, Toxocara canis, Toxocara vitulorum [Kulathunga 2012]
- abdomen; Lucilia cuprina [Ilg 2012]
- abdominal ganglion low expression of PyAK2, high ecpression of PyAK4; Mizuhopecten yessoensis [Yang 2020]
- adductor; Pecten maximus, Corbicula japonica, Solen strictus [Reddy 1991, Suzuki 2002]
- adult; Steinernema carpocapsae, Ascaris lumbricoides, Toxocara canis, Toxocara vitulorum [Platzer 1999, Kulathunga 2012]
- antenna; Apis mellifera [Kucharski 1998]
- blastula; Mizuhopecten yessoensis [Yang 2020]
- body wall muscle; Sabella pavonina, Nautilus pompilius, Octopus vulgaris, Sepioteuthis lessoniana, Anthopleura japonica, Sabellastarte spectabilis [Robin 1971, Suzuki 2000, Suzuki 1997, Uda 2007]
- brain; Macrobrachium rosenbergii [Arockiaraj 2011]
- central nervous system; Apis mellifera [Kucharski 1998]
- cerebral ganglion low expression of PyAK2, high ecpression of PyAK4; Mizuhopecten yessoensis [Yang 2020]
- compound eye; Apis mellifera [Kucharski 1998]
- developmental stage multicell; Mizuhopecten yessoensis [Yang 2020]
- digestive gland low expression of PyAK2, high expression of PyAK3; Mizuhopecten yessoensis [Yang 2020]
- egg; Strongylocentrotus purpuratus, Toxocara canis, Ascaris lumbricoides, Toxocara vitulorum [Held 2007a, Wickramasinghe 2007, Held 2007b, Kulathunga 2012]
- egg (TcAK1 activity is the highest in 5-day-old larvae and lowest in 3-day-old eggs); Tribolium castaneum [Zhang 2020]
- egg (unfertilized); Paracentrotus lividus [Ratto 1988]
- epidermis; Ascaris lumbricoides, Toxocara canis, Toxocara vitulorum [Kulathunga 2012]
- epimastigote; Trypanosoma cruzi [Pereira 2002, Pereira 2003, Miranda 2006]
- epimastigote (activity increases continuously during the exponential phase of growth); Trypanosoma cruzi [Alonso 2001]
- esophagus; Paracentrotus lividus [Ratto 1988]
- eye low expression of PyAK2; Mizuhopecten yessoensis [Yang 2020]
- eyestalk (lowest expression); Macrobrachium rosenbergii [Arockiaraj 2011]
- eyestalk (very low mRNA expression); Penaeus vannamei [Yao 2009]
- fat body; Bombyx mori [Kang 2011]
- fat body (lowest expression level of TcAK1 in midgut and fat body); Tribolium castaneum [Zhang 2020]
- fat body (lowest expression level of TcAK2 in midgut and fat body); Tribolium castaneum [Zhang 2020]
- flagellum; Tetrahymena pyriformis [Michibata 2014]
- foot low expression of PyAK2, high ecpression of PyAK4, high expression of PyAK3; Mizuhopecten yessoensis [Yang 2020]
- gastrula; Mizuhopecten yessoensis [Yang 2020]
- gill; Macrobrachium rosenbergii [Arockiaraj 2011]
- gill (very low mRNA expression); Penaeus vannamei [Yao 2009]
- gill low expression of PyAK2, high expression of PyAK3; Mizuhopecten yessoensis [Yang 2020]
- gonad (male and female); Paracentrotus lividus [Ratto 1988]
- gonad PyAK2 and PyAK3 show high expression in male gonad. Low expression of PyAK2 and high expression of PyAK4 in female gonad; Mizuhopecten yessoensis [Yang 2020]
- gut; Drosophila melanogaster [Wallimann 1973]
- head; Lucilia cuprina [Ilg 2012]
- head (highest expression level of TcAK1 gene in head followed by thorax); Tribolium castaneum [Zhang 2020]
- head (highest expression level of TcAK2 gene in head followed by thorax); Tribolium castaneum [Zhang 2020]
- heart; Penaeus vannamei [Yao 2009]
- hemocyte; Penaeus vannamei, Macrobrachium rosenbergii [Yao 2009, Arockiaraj 2011]
- hemolymph; Penaeus japonicus [Wang 2013b]
- hemolymph low expression of PyAK2, high ecpression of PyAK4; Mizuhopecten yessoensis [Yang 2020]
- hepatopancreas; Macrobrachium rosenbergii [Arockiaraj 2011]
- hepatopancreas (MnAK2 is expressed at the highest levels in hepatopancreas and muscle); Macrobrachium nipponense [Huang 2020]
- hepatopancreas (very low mRNA expression); Penaeus vannamei [Yao 2009]
- integument; Paracentrotus lividus [Ratto 1988]
- intestine; Paracentrotus lividus, Macrobrachium rosenbergii, Ascaris lumbricoides, Toxocara canis, Toxocara vitulorum [Ratto 1988, Arockiaraj 2011, Kulathunga 2012]
- intestine (very low mRNA expression); Penaeus vannamei [Yao 2009]
- kidney low expression of PyAK2; Mizuhopecten yessoensis [Yang 2020]
- lantern muscle; Paracentrotus lividus [Ratto 1988]

References:
[Livera 1989] Livera, W.C.D.; Shimizu, C. Comparison and characterization of arginine kinases purified from the prawn Penaeus japonicus (Kurumaebi) and the swimming crab Portunus trituberculatus (1989), Agric. Biol. Chem., 53, 2377-2386.
[Ratto 1988] Ratto, A.; Christen, R. Purification and characterization of arginine kinase from sea-urchin eggs (1988), Eur. J. Biochem., 173, 667-674.
[Rosenthal 1977] Rosenthal, G.A.; Dahlman, D.L.; Robinson, G.W. L-Arginine kinase from tobacco hornworm, Manduca sexta (L.). Purification, properties, and interaction with L-canavanine (1977), J. Biol. Chem., 252, 3679-3683.
[Wallimann 1973] Wallimann, T.; Eppenberger, H.M. Properties of arginine kinase from Drosophila melanogaster (1973), Eur. J. Biochem., 38, 180-184.
[Reddy 1991] Reddy, S.R.; Roustan, C.; Benyamin, Y Purification and properties of two molecular forms of arginine kinase from the adductor muscle of the scallop, Pecten maximus (1991), Comp. Biochem. Physiol. B, 99, 387-394.
[Blethen 1967] Blethen, S.L.; Kaplan, N.O. Purification of arginine kinase from lobster and a study of some factors affecting its reactivation (1967), Biochemistry, 6, 1413-1420.
[Robin 1971] Robin, Y.; Klotz, C.; van Thoai, N. Unspecific arginine kinase of molecular weight 150000 (1971), Eur. J. Biochem., 21, 170-178.
[Pereira 2002] Pereira, C.A.; Alonso, G.D.; Torres, H.N.; Flawia, M.M. Arginine kinase: a common feature for management of energy reserves in African and American flagellated trypanosomatids (2002), J. Eukaryot. Microbiol., 49, 82-85.
[Zhou 1997] Zhou, G.; Parthasarathy, G.; Somasundaram, T.; Ables, A.; Roy, L.; Strong, S.J.; Ellington, W.R.; Chapman, M.S. Expression, purification from inclusion bodies, and crystal characterization of a transition state analog complex of arginine kinase: a model for studying phosphagen kinases (1997), Protein Sci., 6, 444-449.
[France 1997] France, R.M.; Sellers, D.S.; Grossman, S.H. Purification, characterization, and hydrodynamic properties of arginine kinase from gulf shrimp (Penaeus aztecus) (1997), Arch. Biochem. Biophys., 345, 73-78.
[Platzer 1999] Platzer, E.G.; Wang, W.; Thompson, S.N.; Borchardt, D.B. Arginine kinase and phosphoarginine, a functional phosphagen, in the rhabditoid nematode Steinernema carpocapsae (1999), J. Parasitol., 85, 603-607.
[Kucharski 1998] Kucharski, R.; Maleszka, R. Arginine kinase is highly expressed in the compound eye of the honey bee, Apis mellifera (1998), Gene, 211, 343-349.
[Suzuki 2002] Suzuki, T.; Sugimura, N.; Taniguchi, T.; Unemi, Y.; Murata, T.; Hayashida, M.; Yokouchi, K.; Uda, K.; Furukohri, T. Two-domain arginine kinases from the clams Solen strictus and Corbicula japonica: exceptional amino acid replacement of the functionally important D62 by G (2002), Int. J. Biochem. Cell Biol., 34, 1221-1229.
[Strong 1996] Strong, S.J.; Ellington, W.R. Expression of horseshoe crab arginine kinase in Escherichia coli and site-directed mutations of the reactive cysteine peptide (1996), Comp. Biochem. Physiol. B, 113, 809-816.
[Chamberlin 1997] Chamberlin, M.E. Mitochondrial arginine kinase in the midgut of the tobacco hornworm (Manduca sexta) (1997), J. Exp. Biol., 200, 2789-2796.
[Suzuki 2000] Suzuki, T.; Fukuta, H.; Nagato, H.; Umekawa, M. Arginine kinase from Nautilus pompilius, a living fossil. Site-directed mutagenesis studies on the role of amino acid residues in the Guanidino specificity region (2000), J. Biol. Chem., 275, 23884-23890.
[Suzuki 1997] Suzuki, T.; Kawasaki, Y.; Furukohri, T. Evolution of phosphagen kinase. Isolation, characterization and cDNA-derived amino acid sequence of two-domain arginine kinase from the sea anemone Anthopleura japonicus (1997), Biochem. J., 328, 301-306.
[Alonso 2001] Alonso, G.D.; Pereira, C.A.; Remedi, M.S.; Paveto, M.C.; Cochella, L.; Ivaldi, M.S.; Gerez de Burgos, N.M.; Torres, H.N.; Flawia, M.M. Arginine kinase of the flagellated protozoan Trypanosoma cruzi. Regulation of its expression and catalytic activity (2001), FEBS Lett., 498, 22-25.
[Pereira 2003] Pereira, C.A.; Alonso, G.D.; Ivaldi, S.; Bouvier, L.A.; Torres, H.N.; Flawia, M.M. Screening of substrate analogs as potential enzyme inhibitors for the arginine kinase of Trypanosoma cruzi (2003), J. Eukaryot. Microbiol., 50, 132-134.
[Wu 2007a] Wu, Q.Y.; Li, F.; Zhu, W.J.; Wang, X.Y. Cloning, expression, purification, and characterization of arginine kinase from Locusta migratoria manilensis (2007), Comp. Biochem. Physiol. B Biochem. Mol. Biol., 148, 355-362.
[Held 2007a] Held, B.C.; Wright-Weber, B.; Grossman, S.H. Kinetic analysis of two purified forms of arginine kinase: absence of cooperativity in substrate binding of dimeric phosphagen kinase (2007), Comp. Biochem. Physiol. B Biochem. Mol. Biol., 148, 6-13.
[Miranda 2006] Miranda, M.R.; Canepa, G.E.; Bouvier, L.A.; Pereira, C.A. Trypanosoma cruzi: Oxidative stress induces arginine kinase expression (2006), Exp. Parasitol., 114, 341-344.
[Wickramasinghe 2007] Wickramasinghe, S.; Uda, K.; Nagataki, M.; Yatawara, L.; Rajapakse, R.P.; Watanabe, Y.; Suzuki, T.; Agatsuma, T. Toxocara canis: molecular cloning, characterization, expression and comparison of the kinetics of cDNA-derived arginine kinase (2007), Exp. Parasitol., 117, 124-132.
[Garcia-Orozco 2007] Garcia-Orozco, K.D.; Aispuro-Hernandez, E.; Yepiz-Plascencia, G.; Calderon-de-la-Barca, A.M.; Sotelo-Mundo, R.R. Molecular characterization of arginine kinase, an allergen from the shrimp Litopenaeus vannamei (2007), Int. Arch. Allergy Immunol., 144, 23-28.
[Uda 2007] Uda, K.; Suzuki, T. A novel arginine kinase with substrate specificity towards D-arginine (2007), Protein J., 26, 281-291.
[Held 2007b] Held, B.C.; Wright-Weber, B.; Grossman, S.H. Kinetic analysis of two purified forms of arginine kinase: Absence of cooperativity in substrate binding of dimeric phosphagen kinase (2007), Comp. Biochem. Physiol. B, 148B, 6-13.
[Yao 2009] Yao, C.L.; Ji, P.F.; Kong, P.; Wang, Z.Y.; Xiang, J.H. Arginine kinase from Litopenaeus vannamei: cloning, expression and catalytic properties (2009), Fish Shellfish Immunol., 26, 553-558.
[Kang 2011] Kang, L.; Shi, H.; Liu, X.; Zhang, C.; Yao, Q.; Wang, Y.; Chang, C.; Shi, J.; Cao, J.; Kong, J.; Chen, K. Arginine kinase is highly expressed in a resistant strain of silkworm (Bombyx mori, Lepidoptera): Implication of its role in resistance to Bombyx mori nucleopolyhedrovirus (2011), Comp. Biochem. Physiol. B, 158, 230-234.
[Arockiaraj 2011] Arockiaraj, J.; Vanaraja, P.; Easwvaran, S.; Singh, A.; Alinejaid, T.; Othman, R.Y.; Bhassu, S. Gene profiling and characterization of arginine kinase-1 (MrAK-1) from freshwater giant prawn (Macrobrachium rosenbergii) (2011), Fish Shellfish Immunol., 31, 81-89.
[Wang 2013a] Wang, W.D.; Wang, J.S.; Shi, Y.L.; Zhang, X.C.; Pan, J.C.; Zou, G.L. Mutation of residue arginine 330 of arginine kinase results in the generation of the oxidized form more susceptible (2013), Int. J. Biol. Macromol., 54, 238-243.
[Bragg 2012] Bragg, J.; Rajkovic, A.; Anderson, C.; Curtis, R.; Van Houten, J.; Begres, B.; Naples, C.; Snider, M.; Fraga, D.; Singer, M. Identification and characterization of a putative arginine kinase homolog from Myxococcus xanthus required for fruiting body formation and cell differentiation (2012), J. Bacteriol., 194, 2668-2676.
[Nagataki 2012] Nagataki, M.; Uda, K.; Jarilla, B.R.; Tokuhiro, S.; Wickramasinghe, S.; Suzuki, T.; Blair, D.; Agatsuma, T. Molecular and catalytic properties of an arginine kinase from the nematode Ascaris suum (2012), J. Helminthol., 86, 276-286.
[Uda 2010] Uda, K.; Matumoto, A.; Suzuki, T. Identification of the key amino acid residues in Sabellastarte arginine kinase for distinguishing chiral guanidino substrates (d- and l-arginine) (2010), J. Mol. Catal. B, 64, 75-80.
[Wang 2013b] Wang, J.; Yang, K.; Zhang, X. Characterization of the interaction between arginine kinase and siRNA (2013), Mar. Biotechnol., 15, 368-374.
[Kulathunga 2012] Kulathunga, D.G.; Wickramasinghe, S.; Rajapakse, R.P.; Yatawara, L.; Jayaweera, W.R.; Agatsuma, T. Immunolocalization of arginine kinase (AK) in Toxocara canis, Toxocara vitulorum, and Ascaris lumbricoides (2012), Parasitol. Res., 111, 663-671.
[Ilg 2012] Ilg, T.; Werr, M. Arginine kinase of the sheep blowfly Lucilia cuprina: Gene identification and characterization of the native and recombinant enzyme (2012), Pestic. Biochem. Physiol., 102, 115-123.
[Michibata 2014] Michibata, J.; Okazaki, N.; Motomura, S.; Uda, K.; Fujiwara, S.; Suzuki, T. Two arginine kinases of Tetrahymena pyriformis: characterization and localization (2014), Comp. Biochem. Physiol. B, 171, 34-41.
[Fraga 2015] Fraga, D.; Aryal, M.; Hall, J.E.; Rae, E.; Snider, M. Characterization of the arginine kinase isoforms in Caenorhabditis elegans (2015), Comp. Biochem. Physiol. B, 187, 85-101.
[Yano 2016] Yano, D.; Mimura, S.; Uda, K.; Suzuki, T. Arginine kinase from Myzostoma cirriferum, a basal member of annelids (2016), Comp. Biochem. Physiol. B, 198, 73-78.
[Umair 2013] Umair, S.; Knight, J.S.; Bland, R.J.; Simpson, H.V. Molecular and biochemical characterisation of arginine kinases in Haemonchus contortus and Teladorsagia circumcincta (2013), Exp. Parasitol., 134, 362-367.
[Suzuki 2013] Suzuki, T.; Soga, S.; Inoue, M.; Uda, K. Characterization and origin of bacterial arginine kinases (2013), Int. J. Biol. Macromol., 57, 273-277.
[Wu 2014] Wu, Q.Y.; Guo, H.Y.; Geng, H.L.; Ru, B.M.; Cao, J.; Chen, C.; Zeng, L.Y.; Wang, X.Y.; Li, F.; Xu, K.L. T273 plays an important role in the activity and structural stability of arginine kinase (2014), Int. J. Biol. Macromol., 63, 21-28.
[Si 2014] Si, Y.X.; Song, J.J.; Fang, N.Y.; Wang, W.; Wang, Z.J.; Yang, J.M.; Qian, G.Y.; Yin, S.J.; Park, Y.D. Purification, characterization, and unfolding studies of arginine kinase from Antarctic krill (2014), Int. J. Biol. Macromol., 67, 426-432.
[Lopez-Zavala 2013] Lopez-Zavala, A.A.; Garcia-Orozco, K.D.; Carrasco-Miranda, J.S.; Sugich-Miranda, R.; Velazquez-Contreras, E.F.; Criscitiello, M.F.; Brieba, L.G.; Rudino-Pinera, E.; Sotelo-Mundo, R.R. Crystal structure of shrimp arginine kinase in binary complex with arginine-a molecular view of the phosphagen precursor binding to the enzyme (2013), J. Bioenerg. Biomembr., 45, 511-518.
[Zhang 2016] Zhang, G.; Yan, G.; Yang, X.; Wong, Y.; Sun, J.; Zhang, Y.; He, L.; Xu, Y.; Qian, P. Characterization of arginine kinase in the barnacle Amphibalanus amphitrite and its role in the larval settlement (2016), J. Exp. Zool. B, 326, 237-249.
[Ooi 2015] Ooi, C.P.; Rotureau, B.; Gribaldo, S.; Georgikou, C.; Julkowska, D.; Blisnick, T.; Perrot, S.; Subota, I.; Bastin, P. The flagellar arginine kinase in Trypanosoma brucei is important for infection in tsetse flies (2015), PLoS ONE, 10, e0133676.
[Voncken 2013] Voncken, F.; Gao, F.; Wadforth, C.; Harley, M.; Colasante, C. The phosphoarginine energy-buffering system of Trypanosoma brucei involves multiple arginine kinase isoforms with different subcellular locations (2013), PLoS ONE, 8, e65908.
[Fang 2014] Fang, N.; Lee, J.; Yin, S.; Wang, W.; Wang, Z.; Yang, J.; Qian, G.; Si, Y.; Park, Y. Effects of osmolytes on arginine kinase from Euphausia superba: A study on thermal denaturation and aggregation (2014), Process Biochem., 49, 936-947.
[Yang 2020] Yang, Z.; Huang, X.; Liao, H.; Zhang, Z.; Sun, F.; Kou, S.; Bao, Z. Structure and functional analysis reveal an important regulated role of arginine kinase in Patinopecten yessoensis under low pH stress (2020), Aquat. Toxicol., 222, 105452 .
[Zhang 2020] Zhang, N.; Jiang, H.; Meng, X.; Qian, K.; Liu, Y.; Song, Q.; Stanley, D.; Wu, J.; Park, Y.; Wang, J. Broad-complex transcription factor mediates opposing hormonal regulation of two phylogenetically distant arginine kinase genes in Tribolium castaneum (2020), Commun. Biol., 3, 631 .
[Dong 2019] Dong, F.; Zhang, N.; Xie, Z.; Meng, X.; Qian, K.; Ji, C.; Lu, M.; Du, Y.; Wang, J. Characterization and in vitro expression of arginine kinase gene in the invasive western flower thrips, Frankliniella occidentalis (2019), Comp. Biochem. Physiol. B, 229, 51-57 .
[Huang 2020] Huang, Y.; Wu, D.; Li, Y.; Chen, Q.; Zhao, Y. Characterization and expression of arginine kinase 2 from Macrobrachium nipponense in response to salinity stress (2020), Dev. Comp. Immunol., 113, 103804 .
[Bozzato 2020] Bozzato, A.; Romoli, O.; Polo, D.; Baggio, F.; Mazzotta, G.; Triolo, G.; Myers, M.; Sandrelli, F. Arginine kinase interacts with 2MIT and is involved in Drosophila melanogaster short-term memory (2020), J. Insect Physiol., 127, 104118 .
[Laino 2017] Laino, A.; Lopez-Zavala, A.A.; Garcia-Orozco, K.D.; Carrasco-Miranda, J.S.; Santana, M.; Stojanoff, V.; Sotelo-Mundo, R.R.; Garcia, C.F. Biochemical and structural characterization of a novel arginine kinase from the spider Polybetes pythagoricus (2017), PeerJ, 5, e3787 .
[Matsuo 2017] Matsuo, T.; Yano, D.; Uda, K.; Iwasaki, N.; Suzuki, T. Arginine kinases from the precious corals Corallium rubrum and Paracorallium japonicum presence of two distinct arginine kinase gene lineages in Cnidarians (2017), Protein J., 36, 502-512 .